A drug

Properties
  Source: Streptomyces tenebrarius

Efficacy
  Antibacterial

Class
  Antibacterial
  DG01447  Aminoglycoside antibiotic

This drug is Nebramycin (USAN).
KEGG drug D05128

Cross-references
  CAS: 11048-13-8
  PubChem: 47206853
